Equation: allantoate + H2O = (S)-ureidoglycolate + urea
Left side:
- allantoate: CHEBI:17536; formula C4H7N4O4, charge -1; SMILES NC(=O)NC(NC(N)=O)C(=O)[O-]
- H2O [water]: CHEBI:15377; formula H2O, charge 0; SMILES O
Right side:
- (S)-ureidoglycolate [(−)-ureidoglycolate]: CHEBI:57296; formula C3H5N2O4, charge -1; SMILES NC(=O)N[C@@H](O)C(=O)[O-]
- urea: CHEBI:16199; formula CH4N2O, charge 0; SMILES NC(N)=O
Reaction SMILES (left to right): NC(=O)NC(NC(N)=O)C(=O)[O-].[H]O[H]>>NC(=O)N[C@@H](O)C(=O)[O-].NC(N)=O
Status: approved, chemically balanced.

Enzymes curated in Swiss-Prot (37 proteins, 35 organisms):
- Chlamydomonas reinhardtii (Chlamydomonas smithii): EZY3 (P82678; experimental; PMID:10860551)
- Acinetobacter baumannii (strain AB0057): alc (B7ICG5; by sequence model)
- Acinetobacter baumannii (strain AB307-0294): alc (B7GV54; by sequence model)
- Acinetobacter baumannii (strain ACICU): alc (B2I1L5; by sequence model)
- Acinetobacter baumannii (strain ATCC 17978 / DSM 105126 / CIP 53.77 / LMG 1025 / NCDC KC755 / 5377): alc (A3MA02; by sequence model)
- Acinetobacter baumannii (strain AYE): alc (B0V9T8; by sequence model)
- Acinetobacter baumannii (strain SDF): alc (B0VP26; by sequence model)
- Acinetobacter baylyi (strain ATCC 33305 / BD413 / ADP1): alc (Q6F6Y1; by sequence model)
- Burkholderia mallei (strain ATCC 23344): alc2 (Q62H14; by sequence model); alc1 (Q62JH0; by sequence model)
- Burkholderia pseudomallei (strain K96243): alc2 (Q63QS9; by sequence model); alc1 (Q63T53; by sequence model)
- Danio rerio (Zebrafish) (Brachydanio rerio): allc (Q6DGA6)
- Dictyostelium discoideum (Social amoeba): allC (Q54VL5)
- Neurospora crassa (strain ATCC 24698 / 74-OR23-1A / CBS 708.71 / DSM 1257 / FGSC 987): alc-1 (P18407)
- Nocardia farcinica (strain IFM 10152): alc (Q5YP02; by sequence model)
- Photobacterium profundum (strain SS9): alc (Q6LPX9; by sequence model)
- Pseudomonas aeruginosa (strain ATCC 15692 / DSM 22644 / CIP 104116 / JCM 14847 / LMG 12228 / 1C / PRS 101 / PAO1): alc (Q9I3J8; by sequence model)
- Pseudomonas aeruginosa (strain LESB58): alc (B7UW33; by sequence model)
- Pseudomonas aeruginosa (strain UCBPP-PA14): alc (Q02JZ8; by sequence model)
- Pseudomonas fluorescens (strain ATCC BAA-477 / NRRL B-23932 / Pf-5): alc (Q4K8H3; by sequence model)
- Pseudomonas fluorescens (strain Pf0-1): alc (Q3KFK9; by sequence model)
- Pseudomonas fluorescens (strain SBW25): alc (C3K0A7; by sequence model)
- Pseudomonas paraeruginosa (strain DSM 24068 / PA7) (Pseudomonas aeruginosa (strain PA7)): alc (A6V7Y9; by sequence model)
- Pseudomonas savastanoi pv. phaseolicola (strain 1448A / Race 6) (Pseudomonas syringae pv. phaseolicola (strain 1448A / Race 6)): alc (Q48KS4; by sequence model)
- Pseudomonas syringae pv. syringae (strain B728a): alc (Q4ZVG8; by sequence model)
- Pseudomonas syringae pv. tomato (strain ATCC BAA-871 / DC3000): alc (Q87YX4; by sequence model)
- Ralstonia nicotianae (strain ATCC BAA-1114 / GMI1000) (Ralstonia solanacearum): alc (Q8XUB7; by sequence model)
- Ralstonia pickettii (strain 12J): alc (B2UG65; by sequence model)
- Rhizobium meliloti (strain 1021) (Ensifer meliloti) (Sinorhizobium meliloti): alc (Q92VC1; by sequence model)
- Saccharomyces cerevisiae (strain ATCC 204508 / S288c) (Baker's yeast): DAL2 (P25335)
- Schizosaccharomyces pombe (strain 972 / ATCC 24843) (Fission yeast): SPAC1F7.09c (Q09913)
- Streptomyces avermitilis (strain ATCC 31267 / DSM 46492 / JCM 5070 / NBRC 14893 / NCIMB 12804 / NRRL 8165 / MA-4680): alc (Q82LL5; by sequence model)
- Streptomyces coelicolor (strain ATCC BAA-471 / A3(2) / M145): alc (Q9RKU4; by sequence model)
- Stutzerimonas stutzeri (strain A1501) (Pseudomonas stutzeri): alc (A4VP32; by sequence model)
- Xenopus laevis (African clawed frog): allc (Q9W6S5)
- Xenopus tropicalis (Western clawed frog) (Silurana tropicalis): allc (Q640T1)

Literature: PMID:4314237, PMID:15020593, PMID:15229895

Enzyme classification: EC 3.5.3.4, allantoicase
Gene Ontology function: GO:0004037 allantoicase activity
Cross-references: MetaCyc ALLANTOICASE-RXN; KEGG R02422
Rhea entry RHEA:11016.
